Reaction: NADH + H+ + O2 + p-Xylene <-> NAD+ + H2O + alpha-Hydroxy-p-xylene (SABIO-RK)